Drug actions in the heme degradation pathway
HO-1 Overexpression and Underexpression: Clinical Implications. George S. Drummond, et al. Arch Biochem Biophys. ;673:108073-108073. PMC6748652, F1

Drug actions in the heme degradation pathway. HO-1 (inducible) and HO-2 (constitutive) cleave free heme or denatured heme proteins to generate CO, ferritin, and biliverdin, which is subsequently converted to bilirubin by biliverdin reductase. CO has both anti-inflammatory and anti-apoptotic properties [, , , ]. Ferritin is essential for cellular redox reactions [–]. Serum bilirubin levels are positively linked with a decreased risk of CVD and protection against diabetes and vascular dysfunction [, ]. Drugs focused on the heme degradation pathway predominantly induce HO-1 activity, possibly by interacting with the gene promoter. Biliverdin reductase functions via a direct increase of HO-1 or an increase in bilirubin levels to promote a reduction in oxidative species [, ], and mesobiliverdin enhances β-cell function in the pancreas through its antioxidant properties []. This pathway provides the basis for multiple pharmaceutical and genetic agents that can protect against CVD by increasing HO-1 expression.

Automatic matches of the figure's words to Homo sapiens gene names (unchecked): HMOX1, HMOX2
